HexR regulon
Enterobacter sp. 638, RegPrecise 3

Biological process: Central carbohydrate metabolism
Effector: 2-keto-3-deoxy-6-phosphogluconate
Regulator family: RpiR
Regulator locus tag: Ent638_2422
Regulog: HexR - Enterobacteriales
Regulator type: Transcription factor
Regulation mode: repressor
Size: 4 genes in 4 operons
Method: comparative genomics reconstruction; positions are relative to the first gene's start codon

Regulated operons:
Operon zwf
  Site: TTGTAATAAAATTACAA at -63 (score 5.9)
  zwf (Ent638_2421): Glucose-6-phosphate 1-dehydrogenase (EC 1.1.1.49)
Operon pckA
  Site: ACGTAACTTTCTTACAT at -258 (score 5.1)
  pckA (Ent638_3816): Phosphoenolpyruvate carboxykinase [ATP] (EC 4.1.1.49)
Operon ybfA
  Site: TCGTAACTTAATTACAG at -161 (score 5.4)
  ybfA (Ent638_1211): Putative exported protein
Operon hexR
  Site: TTGTAATTTTATTACAA at -312 (score 5.9)
  hexR (Ent638_2422): Central carbohydrate metabolism transcription regulator HexR, RpiR family
